Automatic matches of the figure's words to Homo sapiens gene names (unchecked): EIF2A, ATF4, EGR1

Caption: The regulation mechanisms of flavonoids in PERK-eIF2α-ATF4-CHOP and miR-92b-3p/ P38 mitogen-activated protein kinase (P38 MAPK)/ early growth response 1 (EGR1) signaling pathways
Paper: Research Progress on Hypoglycemic Effects and Molecular Mechanisms of Flavonoids: A Review. Mengyi Liu, et al. Antioxidants (Basel). 2025 Apr;14(4). PMC12024137, F4
Pathway figure: Research Progress on Hypoglycemic Effects and Molecular Mechanisms of Flavonoids: A Review
